Pathway: L-tryptophan biosynthesis
Organism: Bacillus cereus (strain G9842)

Class: Amino-acid biosynthesis

Sub-pathway: L-tryptophan from chorismate
Step 2 of 5: Anthranilate phosphoribosyltransferase, gene trpD (BCG9842_B4051), UniProt B7IM73, EC 2.4.2.18
  N-(5-phospho-beta-D-ribosyl)anthranilate + diphosphate = 5-phospho-alpha-D-ribose 1-diphosphate + anthranilate [RHEA:11768]
  Cofactors: Mg(2+)
  Evidence for the pathway: by sequence model
Step 3 of 5: N-(5'-phosphoribosyl)anthranilate isomerase, gene trpF (BCG9842_B4049), UniProt B7IM75, EC 5.3.1.24
  N-(5-phospho-beta-D-ribosyl)anthranilate = 1-(2-carboxyphenylamino)-1-deoxy-D-ribulose 5-phosphate [RHEA:21540]
  Evidence for the pathway: by sequence model
Step 4 of 5: Indole-3-glycerol phosphate synthase, gene trpC (BCG9842_B4050), UniProt B7IM74, EC 4.1.1.48
  1-(2-carboxyphenylamino)-1-deoxy-D-ribulose 5-phosphate + H(+) = (1S,2R)-1-C-(indol-3-yl)glycerol 3-phosphate + CO2 + H2O [RHEA:23476]
  Evidence for the pathway: by sequence model
Step 5 of 5: Tryptophan synthase alpha chain, gene trpA (BCG9842_B4047), UniProt B7IM77, EC 4.2.1.20
  (1S,2R)-1-C-(indol-3-yl)glycerol 3-phosphate + L-serine = D-glyceraldehyde 3-phosphate + L-tryptophan + H2O [RHEA:10532]
  Evidence for the pathway: by sequence model
Step 5 of 5: Tryptophan synthase beta chain, gene trpB (BCG9842_B4048), UniProt B7IM76, EC 4.2.1.20
  (1S,2R)-1-C-(indol-3-yl)glycerol 3-phosphate + L-serine = D-glyceraldehyde 3-phosphate + L-tryptophan + H2O [RHEA:10532]
  Cofactors: pyridoxal 5'-phosphate
  Evidence for the pathway: by sequence model
